Systems Approach to Interrogate Gene Expression Patterns in African American Men Presenting with Clinically Localized Prostate Cancer
A Systems Approach to Interrogate Gene Expression Patterns in African American Men Presenting with Clinically Localized Prostate Cancer. Gary Hardiman, et al. Cancers (Basel). 2021 Oct;13(20):5143. PMC8533960, F5

ECM-receptor interaction (KEGG: 04512) DE pathway genes based on EA vs. AA prostate DE analysis (EA is control, AA is test). RED: upregulated, BLUE: downregulated.

Text mining of the figure suggests these Homo sapiens genes: CHAD, VWF, CD44, CD36, CD47
